dipeptidyl aminopeptidase Ste13
KEGG ortholog K08787
Symbol: STE13
EC: 3.4.14.-

Functional classification:
KEGG Orthology (KO) > Brite Hierarchies > Protein families: metabolism > Peptidases and inhibitors
Peptidases and inhibitors > Serine peptidases > Family S9: prolyl oligopeptidase family

Genes in model organisms:
Saccharomyces cerevisiae (budding yeast): STE13

References:
Redding K et al. Allele-specific suppression of a defective trans-Golgi network (TGN) localization signal in Kex2p identifies three genes involved in localization of TGN transmembrane proteins. Mol Cell Biol 16:6208-17 (1996) PMID:8887651
